Relations of Homo sapiens DEFB123 in Comparative Toxicogenomics Database, through Pathway Commons

DEFB123 is affected by 4,4'-sulfonyldiphenol [PMID 31601247]; Arsenic [PMID 25304211]; Resveratrol [PMID 23557933]; benzo[a]pyrene [PMID 27901495]; fulvestrant [PMID 31601247].